# Pyruvate dehydrogenase [cytochrome] (poxB, PA5297); also called Pyruvate dehydrogenase [Ubiquinone], Pyruvate oxidase, POX, Alpha-peptide

Organism: Pseudomonas aeruginosa PAO1
Location: Cell membrane; Peripheral membrane protein
General function: Involved in magnesium ion binding
Specific function: Pyruvate + ferricytochrome b1 + H(2)O = acetate + CO(2) + ferrocytochrome b1

## Reactions
pyruvate + Water + Ubiquinones => Carbon dioxide + Ubiquinols + acetate
pyruvate + a ferricytochrome b1 + H2O => acetate + CO2 + a ferrocytochrome b1
pyruvate + a ferricytochrome b1 + H 2O => acetate + CO 2 + a ferrocytochrome b1

## Metabolites
Acetic acid; Acetoin; Carbon dioxide; Hydrogen ion; Pyruvic acid; Ubiquinol-1; Ubiquinol-8; Ubiquinone-0; Ubiquinone-1; Ubiquinone-10; Ubiquinone-8; Water

## Gene Ontology
Function: binding; catalytic activity; cation binding; ion binding; magnesium ion binding; metal ion binding; thiamin pyrophosphate binding; transferase activity; vitamin binding